Pathway figure: New Glycosyltransferase Enzyme from Family 91, UGT91P3, Is Responsible for the Final Glucosylation Step of Crocins in Saffron (Crocus sativus L.)
Paper: A New Glycosyltransferase Enzyme from Family 91, UGT91P3, Is Responsible for the Final Glucosylation Step of Crocins in Saffron (Crocus sativus L.). Alberto José López-jimenez, et al. Int J Mol Sci. 2021 Aug;22(16):8815. PMC8396231, F1

Caption: Biosynthetic pathway of crocins in saffron stigmas, from the zeaxanthin precursor. Enzymes catalyzing each step in the pathway are highlighted in blue. The target enzymes in this study are named UGGT. Glucose molecules conferring solubility in water to crocins are highlighted in orange.
